MNXR160887: Phospholipase A2 (18:2(9Z,12Z)/20:5(5Z,8Z,11Z,14Z,17Z)) (phosphatidylcholine)

Reaction: 1-18:2(9Z,12Z)-2-lysophosphatidylcholine + (5Z,8Z,11Z,14Z,17Z)-eicosapentaenoate = Phosphatidylcholine(18:2(9Z,12Z)/20:5(5Z,8Z,11Z,14Z,17Z)) + H2O
Not balanced or not checked.

The same reaction in each source database:
- BiGG PLA2PC_LNA_EPA_c (Phospholipase A2 (18:2(9Z,12Z)/20:5(5Z,8Z,11Z,14Z,17Z)) (phosphatidylcholine)): H+ + Timnodonic acid C20:5, n-3 + 1-18:2(9Z,12Z)-2-lysophosphatidylcholine = H2O H2O + Phosphatidylcholine(18:2(9Z,12Z)/20:5(5Z,8Z,11Z,14Z,17Z))
